Isopentenyl diphosphate biosynthesis via DXP pathway in Leptospira biflexa serovar Patoc (strain Patoc 1 / Ames)

Class: Isoprenoid biosynthesis

Sub-pathway: isopentenyl diphosphate from 1-deoxy-D-xylulose 5-phosphate
Step 1 of 6: 1-deoxy-D-xylulose 5-phosphate reductoisomerase, gene dxr (LBF_2531), UniProt B0SDN1, EC 1.1.1.267
  1-deoxy-D-xylulose 5-phosphate + NADPH + H(+) => 2-C-methyl-D-erythritol 4-phosphate + NADP(+) [RHEA:13717]
  Cofactors: Mg(2+), Mn(2+)
  Evidence for the pathway: by sequence model
Step 3 of 6: 4-diphosphocytidyl-2-C-methyl-D-erythritol kinase, gene ispE (LBF_0232), UniProt B0SA95, EC 2.7.1.148
  4-CDP-2-C-methyl-D-erythritol + ATP = 4-CDP-2-C-methyl-D-erythritol 2-phosphate + ADP + H(+) [RHEA:18437]
  Function: Catalyzes the phosphorylation of the position 2 hydroxy group of 4-diphosphocytidyl-2C-methyl-D-erythritol.
  Evidence for the pathway: by sequence model
Step 4 of 6: 2-C-methyl-D-erythritol 2,4-cyclodiphosphate synthase, gene ispF (LBF_0313), UniProt B0SAT2, EC 4.6.1.12
  4-CDP-2-C-methyl-D-erythritol 2-phosphate = 2-C-methyl-D-erythritol 2,4-cyclic diphosphate + CMP [RHEA:23864]
  Cofactors: a divalent metal cation
  Function: Involved in the biosynthesis of isopentenyl diphosphate (IPP) and dimethylallyl diphosphate (DMAPP), two major building blocks of isoprenoid compounds. Catalyzes the conversion of 4-diphosphocytidyl-2-C-methyl-D-erythritol 2-phosphate (CDP-ME2P) to 2-C-methyl-D-erythritol 2,4-cyclodiphosphate (ME-CPP) with a corresponding release of cytidine 5-monophosphate (CMP).
  Evidence for the pathway: by sequence model
